Possible Homo sapiens genes, matched automatically to the figure's text: WNT2B, ITGAL, HLA-E, CADM1, WNT3A, NTNG1, ID3, CD34, FGFR2, SPN, CDH5, CLDN18, BMPR2, FGFR4, SMAD9, SIGLEC1, JAM3, CD99L2, PIK3R5, TBX3, LIFR, P2RX6, AVPR2, GHR, THRB, LEP, CHRNA4, LAMC3, PTGER4, RASGRP4, ADCYAP1R1, CHRM1, F2RL3, CHRNA2, PDGFB, CSF3R, NMUR1, RUNX1T1, COL4A3, GRID1, DAPK2, CXCL12, RXRG, EPAS1, CDKN2B, ADCY9

Caption: PPI networks for key KEGG pathways. PPI network for (A) the CAMs pathway (11 nodes and 9 edges), (B) the pathway in cancer pathway (10 nodes and 20 edges), (C) the endocytosis pathway (18 nodes and 22 edges) and (D) the axon guidance pathway (14 nodes and 29 edges). Nodes with different colors represent different component genes. Edges connecting nodes symbolize the interactions between component genes. PPI, protein-protein interaction; KEGG, Kyoto Encyclopedia of Genes and Genomes; CAMs, cell adhesion molecules.
Paper: Oncogenic role of miR-183-5p in lung adenocarcinoma: A comprehensive study of qPCR, in vitro experiments and bioinformatic analysis. Rong-Quan He, et al. Oncol Rep. 2018 Jul;40(1):83-100. PMC6059757, F15
Pathway figure: PPI networks for key KEGG pathways
